MNXR159735: reaction in the MetaNetX namespace

Reaction: Myristoyl-CoA (MNXM1093407) + NAD(+) (MNXM8) = Trans tetradec-2-enoyl-coa (MNXM1094329) + NADH (MNXM10)
Not balanced or not checked.
Compounds:
- Myristoyl-CoA (MNXM1093407; biggM:myrstcoa)
- NAD(+) (MNXM8; chebi:57540), C21H26N7O14P2, charge -1, SMILES NC(=O)C1=CC=C[N+]([C@@H]2O[C@H](COP(=O)([O-])OP(=O)([O-])OC[C@H]3O[C@@H](N4C=NC5=C4N=CN=C5N)[C@H](O)[C@@H]3O)[C@@H](O)[C@H]2O)=C1
- Trans tetradec-2-enoyl-coa (MNXM1094329; biggM:ttetdec2enoylcoa)
- NADH (MNXM10; chebi:57945), C21H27N7O14P2, charge -2, SMILES NC(=O)C1=CN([C@@H]2O[C@H](COP(=O)([O-])OP(=O)([O-])OC[C@H]3O[C@@H](N4C=NC5=C4N=CN=C5N)[C@H](O)[C@@H]3O)[C@@H](O)[C@H]2O)C=CC1

The same reaction in each source database:
- BiGG MYTR: H+ + Nicotinamide adenine dinucleotide - reduced + Trans tetradec-2-enoyl-coa = Nicotinamide adenine dinucleotide + Myristoyl-CoA
